Pathway figure: Pathways of relationships identified by feeding gene expression patterns identified in erythroid progenitors to the Ingenuity software
Paper: Molecular pathways of early CD105-positive erythroid cells as compared with CD34-positive common precursor cells by flow cytometric cell-sorting and gene expression profiling. S Machherndl-Spandl, et al. Blood Cancer J. 2013 Jan;3(1):e100. PMC3556575, F5
Possible Homo sapiens genes, matched automatically to the figure's text: TFDP1, STIP1, MELK, MAX, MXI1, WWTR1, PTGER2, DSN1, MAP2K3, HHEX, TFDP2, CHAF1A, SMAD7, ZNF124, MBD1, RBL1, CSNK1E, ENG, VEGFA, PDGFD, SMURF2, SKIL, ORC2, CDC6, CENPF, DYRK2, FABP5, CHI3L1, MCM8, MCM7, MCM4, MCM5, ZMIZ1, CBFB, MYOF, WDFY3, ABCG1, IKZF2, COCH, TRAF5, CDC34, ERMN, GATA2, TEX2, RANGAP1, PNRC1, TNFAIP2, KIF15, HK1, HAGH, UROS, HBD, HIPK2, GLRX5, CPOX, ALAD, FLI1
Possible Mus musculus genes, matched automatically to the figure's text: Tfdp1, Stip1, Melk, Max, Mxi1, Wwtr1, Ptger2, Dsn1, Map2k3, Hhex, Tfdp2, Chaf1a, Smad7, Mbd1, Rbl1, Csnk1e, Eng, Vegfa, Pdgfd, Smurf2, Skil, Orc2, Cdc6, Cenpf, Dyrk2, Fabp5, Chi3l1, Mcm8, Mcm7, Mcm4, Mcm5, Zmiz1, Cbfb, Myof, Wdfy3, Abcg1, Ikzf2, Coch, Traf5, Cdc34, Ermn, Gata2, Tex2, Rangap1, Pnrc1, Tnfaip2, Kif15, Hk1, Hagh, Uros, Hipk2, Glrx5, Cpox, Alad, Fli1

Caption: Pathways of relationships identified by feeding gene expression patterns identified in erythroid progenitors to the Ingenuity software. (a) TFDP1 network. The figure illustrates the relationship between TFDP1 and other key regulators of the cell cycle. (b) Endoglin network. Endoglin is closely related to the TGF-β receptor complex and to the Smad7/Smurf2 pathway. (c) GATA-2 network showing direct relationship with the ZFPM1 (FOG) gene known as a transcription regulator playing an essential role in erythroid (crucial role of ABCB6 for heme synthesis) and megakaryocytic cell differentiation (downregulation of FLI1, MPL, ITGA2B). Downregulated genes are shown in green, upregulated genes in red. Color intensity indicates fold changes (that is, deeper colors represent greater change). Solid arrows represent known physical interactions, dotted arrows represent indirect interactions.
